Pathway figure: Major interaction in top network
Paper: Bioinformatics Interpretation of Exome Sequencing: Blood Cancer. Jiwoong Kim, et al. Genomics Inform. 2013 Mar;11(1):24-33. PMC3630382, Fig. 9
Candidate Homo sapiens genes, from OCR of the figure and alias matching: NPM1, CEBPA, ARHGEF5, GATA2, TRA2B

Caption: Major interaction in top network. Data were analyzed through the use of Ingenity Pathway Analysis (IPA) (Ingenuity® Systems, http://www.ingenuity.com) [].
